Phospholipid metabolism in Streptococcus pneumoniae serotype 2 (strain D39 / NCTC 7466)

Class: Lipid metabolism

Member: Phosphate acyltransferase, gene plsX (SPD_0043), UniProt Q04N31, EC 2.3.1.274
  a fatty acyl-[ACP] + phosphate = an acyl phosphate + holo-[ACP] [RHEA:42292]
  Location: Cytoplasm
  Evidence for the pathway: by sequence model
Member: Glycerol-3-phosphate acyltransferase, gene plsY (SPD_0745), UniProt Q04L63, EC 2.3.1.275
  an acyl phosphate + sn-glycerol 3-phosphate = a 1-acyl-sn-glycero-3-phosphate + phosphate [RHEA:34075]
  Location: Cell membrane; Multi-pass membrane protein
  Evidence for the pathway: by sequence model
